References for The Ferrous Iron Uptake (FeoB) Family (TC 9.A.8)

Ash, M.R., A. Guilfoyle, R.J. Clarke, J.M. Guss, M.J. Maher, and M. Jormakka. (2010). Potassium-activated GTPase reaction in the G Protein-coupled ferrous iron transporter B. J. Biol. Chem. 285: 14594-14602.
Awad, M.M., J.K. Cheung, J.E. Tan, A.G. McEwan, D. Lyras, and J.I. Rood. (2016). Functional analysis of an feoB mutant in Clostridium perfringens strain 13. Anaerobe 41: 10-17.
Dashper, S.G., C.A. Butler, J.P. Lissel, R.A. Paolini, B. Hoffmann, P.D. Veith, N.M. O'Brien-Simpson, S.L. Snelgrove, J.T. Tsiros, and E.C. Reynolds. (2005). A novel Porphyromonas gingivalis FeoB Plays a role in manganese accumulation. J. Biol. Chem. 280: 28095-28102.
Debeljak, P., B. Bayer, Y. Sun, G.J. Herndl, and I. Obernosterer. (2023). Seasonal patterns in microbial carbon and iron transporter expression in the Southern Ocean. Microbiome 11: 187.
Deshpande, C.N., A.P. McGrath, J. Font, A.P. Guilfoyle, M.J. Maher, and M. Jormakka. (2013). Structure of an atypical FeoB G-domain reveals a putative domain-swapped dimer. Acta Crystallogr Sect F Struct Biol Cryst Commun 69: 399-404.
Gómez-Garzón, C., J.E. Barrick, and S.M. Payne. (2022). Disentangling the Evolutionary History of Feo, the Major Ferrous Iron Transport System in Bacteria. mBio e0351221. [Epub: Ahead of Print]
Guilfoyle, A., M.J. Maher, M. Rapp, R. Clarke, S. Harrop, and M. Jormakka. (2009). Structural basis of GDP release and gating in G protein coupled Fe2+ transport. EMBO. J. 28: 2677-2685.
Hantke, K. (2003). Is the bacterial ferrous iron transporter FeoB a living fossil? Trends Microbiol. 11: 192-195.
Hung KW., Tsai JY., Juan TH., Hsu YL., Hsiao CD. and Huang TH. (2012). Crystal structure of the Klebsiella pneumoniae NFeoB/FeoC complex and roles of FeoC in regulation of Fe2+ transport by the bacterial Feo system. J Bacteriol. 194(23):6518-26.
Kammler, M., C. Schön, and K. Hantke. (1993). Characterization of the ferrous iron uptake system of Escherichia coli. J. Bacteriol. 175: 6212-6219.
Katoh, H., N. Hagino, A.R. Grossman, and T. Ogawa. (2001). Genes essential to iron transport in the cyanobacterium Synechocystis sp. strain PCC6803. J. Bacteriol. 183: 2779-2784.
Köster, S., M. Wehner, C. Herrmann, W. Kühlbrandt, and O. Yildiz. (2009). Structure and function of the FeoB G-domain from Methanococcus jannaschii. J. Mol. Biol. 392: 405-419.
Lau CK., Ishida H., Liu Z. and Vogel HJ. (2013). Solution structure of Escherichia coli FeoA and its potential role in bacterial ferrous iron transport. J Bacteriol. 195(1):46-55.
Linkous, R.O., A.E. Sestok, and A.T. Smith. (2019). The crystal structure of Klebsiella pneumoniae FeoA reveals a site for protein-protein interactions. Proteins 87: 897-903.
Louvel, H., I. Saint Girons, and M. Picardeau. (2005). Isolation and characterization of FecA- and FeoB-mediated iron acquisition systems of the spirochete Leptospira biflexa by random insertional mutagenesis. J. Bacteriol. 187: 3249-3254.
Marlovits, T., W. Haase, C. Herrmann, S.G. Aller, and V.M. Unger. (2002). The membrane protein FeoB contains an intramolecular G protein essential for Fe(II) uptake in bacteria. Proc. Natl. Acad. Sci. USA 99: 16243-16248.
Orzel, B., A. Pelucelli, M. Ostrowska, S. Potocki, H. Kozlowski, M. Peana, and E. Gumienna-Kontecka. (2023). Fe(II), Mn(II), and Zn(II) Binding to the C-Terminal Region of FeoB Protein: An Insight into the Coordination Chemistry and Specificity of the Fe(II) Transporter. Inorg Chem 62: 18607-18624.
Petermann, N., G. Hansen, C.L. Schmidt, and R. Hilgenfeld. (2010). Structure of the GTPase and GDI domains of FeoB, the ferrous iron transporter of Legionella pneumophila. FEBS Lett. 584: 733-738.
Rodionov, D.A., P. Hebbeln, A. Eudes, J. ter Beek, I.A. Rodionova, G.B. Erkens, D.J. Slotboom, M.S. Gelfand, A.L. Osterman, A.D. Hanson, and T. Eitinger. (2009). A novel class of modular transporters for vitamins in prokaryotes. J. Bacteriol. 191: 42-51.
Rong, C., Y. Huang, W. Zhang, W. Jiang, Y. Li, and J. Li. (2008). Ferrous iron transport protein B gene (feoB1) plays an accessory role in magnetosome formation in Magnetospirillum gryphiswaldense strain MSR-1. Res. Microbiol. 159: 530-536.
Sestok, A.E., , R.O. Linkous, , and A.T. Smith,. (2018). Toward a mechanistic understanding of Feo-mediated ferrous iron uptake. Metallomics 10: 887-898.
Sestok, A.E., S.M. O''Sullivan, and A.T. Smith. (2022). A general protocol for the expression and purification of the intact transmembrane transporter FeoB. Biochim. Biophys. Acta. Biomembr 1864: 183973. [Epub: Ahead of Print]
Seyedmohammad, S., N.A. Fuentealba, R.A. Marriott, T.A. Goetze, J.M. Edwardson, N.P. Barrera, and H. Venter. (2016). Structural model of FeoB, the iron transporter from Pseudomonas aeruginosa, predicts a cysteine lined, GTP-gated pore. Biosci Rep 36:.
Sherman, H.G., C. Jovanovic, S. Stolnik, K. Baronian, A.J. Downard, and F.J. Rawson. (2018). New Perspectives on Iron Uptake in Eukaryotes. Front Mol Biosci 5: 97.
Shin, M., J. Park, Y. Jin, I.J. Kim, S.M. Payne, and K.H. Kim. (2020). Biochemical characterization of bacterial FeoBs: A perspective on nucleotide specificity. Arch Biochem Biophys 685: 108350.
Uebe, R. and D. Schüler. (2016). Magnetosome biogenesis in magnetotactic bacteria. Nat. Rev. Microbiol. 14: 621-637.
Veeranagouda, Y., F. Husain, R. Boente, J. Moore, C.J. Smith, E.R. Rocha, S. Patrick, and H.M. Wexler. (2014). Deficiency of the ferrous iron transporter FeoAB is linked with metronidazole resistance in Bacteroides fragilis. J Antimicrob Chemother 69: 2634-2643.
Velayudhan, J., N.J. Hughes, A.A. McColm, J. Bagshaw, C.L. Clayton, S.C. Andrews, and D.J. Kelly. (2000). Iron acquisition and virulence in Helicobacter pylori: a major role for FeoB, a high-affinity ferrous iron transporter. Mol. Microbiol. 37: 274-286.
Weaver EA., Wyckoff EE., Mey AR., Morrison R. and Payne SM. (2013). FeoA and FeoC are essential components of the Vibrio cholerae ferrous iron uptake system, and FeoC interacts with FeoB. J Bacteriol. 195(21):4826-35.
Yu, S., C. Xu, T. Tang, Y. Zhang, K. Effiong, J. Hu, Y. Bi, and X. Xiao. (2023). Down-regulation of iron/zinc ion transport and toxin synthesis in Microcystis aeruginosa exposed to 5,4''-dihydroxyflavone. J Hazard Mater 460: 132396.